# TSC2-HERC1 complex

Organism: Homo sapiens
Source: CORUM
Cell line: HEK283 cells
Purification: anti bait coimmunoprecipitation
Reference: PMID 16464865

TSC1 inhibits the interaction of TSC2 and HERC1 ubiquitin ligase by binding to TSC2. TSC2 pull-down experiments were also performed in mouse brain tissue.

Subunits (2):
- HERC1 (HECT and RLD domain containing E3 ubiquitin protein ligase family member 1): Probable E3 ubiquitin-protein ligase HERC1
- TSC2 (TSC complex subunit 2): Tuberin

Functions: TOR signaling
Disease: Mutations in TSC2 are associated with tuberous sclerosis (OMIM:613254).In healthy subjects, interaction of TSC1 with TSC2 excludes TSC2 from interacting with HERC1. Disease mutations in TSC2 allow binding to HERC1 also in the presence of TSC1.
